Ligand: AT4G30020
Organism: Arabidopsis thaliana

Receptors in cell-cell communication lists:
1. XCP1 (Cysteine protease XCP1): listed by PlantPhoneDB; from plant.MAP
2. XCP2 (Cysteine protease XCP2): listed by PlantPhoneDB; from plant.MAP